N-(4-methoxyphenyl)-4-menthone-3-carboxamide
Rattus norvegicus, Comparative Toxicogenomics Database, MeSH C533807

Effects on cell and tissue processes:
- N-(4-methoxyphenyl)-4-menthone-3-carboxamide results in increased positive regulation of cytosolic calcium ion concentration, in Ganglia, Spinal, Sensory Receptor Cells, Cells, Cultured (PMID 29054683)
